Equation: a 2-methoxy-6-(all-trans-polyprenyl)benzene-1,4-diol + S-adenosyl-L-methionine = a 5-methoxy-2-methyl-3-(all-trans-polyprenyl)benzene-1,4-diol + S-adenosyl-L-homocysteine + H(+)
Participants:
- a 2-methoxy-6-(all-trans-polyprenyl)benzene-1,4-diol: POLYMER:10858; formula C7H8O3(C5H8)n, charge (0)(0)n; polymer of CHEBI:84166
- S-adenosyl-L-methionine [S-adenosyl-L-methionine zwitterion]: CHEBI:59789; formula C15H23N6O5S, charge 1; SMILES C[S+](CC[C@H]([NH3+])C(=O)[O-])C[C@H]1O[C@@H](n2cnc3c(N)ncnc32)[C@H](O)[C@@H]1O
- a 5-methoxy-2-methyl-3-(all-trans-polyprenyl)benzene-1,4-diol: POLYMER:10859; formula C8H10O3(C5H8)n, charge (0)(0)n; polymer of CHEBI:84167
- S-adenosyl-L-homocysteine [S-adenosyl-L-homocysteine zwitterion]: CHEBI:57856; formula C14H20N6O5S, charge 0; SMILES Nc1ncnc2c1ncn2[C@@H]1O[C@H](CSCC[C@H]([NH3+])C(=O)[O-])[C@@H](O)[C@H]1O
- H(+) [hydron]: CHEBI:15378; formula H, charge 1; SMILES [H+]
Status: approved, chemically balanced.
General form of 5 reaction(s):
- 2-methoxy-6-(all-trans-octaprenyl)benzene-1,4-diol + S-adenosyl-L-methionine = 5-methoxy-2-methyl-3-(all-trans-octaprenyl)benzene-1,4-diol + S-adenosyl-L-homocysteine + H(+) (RHEA:27774)
- 2-methoxy-6-(all-trans-hexaprenyl)benzene-1,4-diol + S-adenosyl-L-methionine = 5-methoxy-2-methyl-3-(all-trans-hexaprenyl)benzene-1,4-diol + S-adenosyl-L-homocysteine + H(+) (RHEA:44752)
- 2-methoxy-6-(all-trans-heptaprenyl)benzene-1,4-diol + S-adenosyl-L-methionine = 5-methoxy-2-methyl-3-(all-trans-heptaprenyl)benzene-1,4-diol + S-adenosyl-L-homocysteine + H(+) (RHEA:44756)
- 2-methoxy-6-(all-trans-nonaprenyl)benzene-1,4-diol + S-adenosyl-L-methionine = 5-methoxy-2-methyl-3-(all-trans-nonaprenyl)benzene-1,4-diol + S-adenosyl-L-homocysteine + H(+) (RHEA:44760)
- 2-methoxy-6-(all-trans-decaprenyl)benzene-1,4-diol + S-adenosyl-L-methionine = 5-methoxy-2-methyl-3-(all-trans-decaprenyl)benzene-1,4-diol + S-adenosyl-L-homocysteine + H(+) (RHEA:44764)

Enzymes curated in Swiss-Prot (278 proteins, 278 organisms):
- Escherichia coli (strain K12): ubiE (P0A887; experimental; PMID:9045837)
- Acidiphilium cryptum (strain JF-5): ubiE (A5FZ96; by sequence model)
- Agrobacterium fabrum (strain C58 / ATCC 33970) (Agrobacterium tumefaciens (strain C58)): ubiE (Q8UIH5; by sequence model)
- Arabidopsis thaliana (Mouse-ear cress): COQ5 (Q9LVC8; by sequence model)
- Azotobacter vinelandii (strain DJ / ATCC BAA-1303): ubiE (C1DHS2; by sequence model)
- Bartonella bacilliformis (strain ATCC 35685 / KC583 / Herrer 020/F12,63): ubiE (A1UUE1; by sequence model)
- Bartonella henselae (strain ATCC 49882 / DSM 28221 / CCUG 30454 / Houston 1) (Rochalimaea henselae): ubiE (Q6G577; by sequence model)
- Bartonella quintana (strain Toulouse) (Rochalimaea quintana): ubiE (Q6G1I2; by sequence model)
- Bartonella tribocorum (strain DSM 28219 / CCUG 45778 / CIP 105476 / IBS 506): ubiE (A9ILA7; by sequence model)
- Bdellovibrio bacteriovorus (strain ATCC 15356 / DSM 50701 / NCIMB 9529 / HD100): ubiE (Q6MHQ3; by sequence model)
- Blochmanniella floridana: ubiE (Q7VRJ1; by sequence model)
- Blochmanniella pennsylvanica (strain BPEN): ubiE (Q491V7; by sequence model)
- Bordetella avium (strain 197N): ubiE (Q2KUG1; by sequence model)
- Bordetella bronchiseptica (strain ATCC BAA-588 / NCTC 13252 / RB50) (Alcaligenes bronchisepticus): ubiE (Q7WF12; by sequence model)
- Bordetella parapertussis (strain 12822 / ATCC BAA-587 / NCTC 13253): ubiE (Q7W3N6; by sequence model)
- Bordetella pertussis (strain Tohama I / ATCC BAA-589 / NCTC 13251): ubiE (Q7W0H1; by sequence model)
- Bradyrhizobium diazoefficiens (strain JCM 10833 / BCRC 13528 / IAM 13628 / NBRC 14792 / USDA 110): ubiE (Q89WD0; by sequence model)
- Bradyrhizobium sp. (strain BTAi1 / ATCC BAA-1182): ubiE (A5E888; by sequence model)
- Bradyrhizobium sp. (strain ORS 278): ubiE (A4YJH0; by sequence model)
- Brucella abortus (strain 2308): ubiE (Q2YJM4; by sequence model)
- Brucella abortus (strain S19): ubiE (B2SC50; by sequence model)
- Brucella abortus biovar 1 (strain 9-941): ubiE (Q576Q0; by sequence model)
- Brucella anthropi (strain ATCC 49188 / DSM 6882 / CCUG 24695 / JCM 21032 / LMG 3331 / NBRC 15819 / NCTC 12168 / Alc 37) (Ochrobactrum anthropi): ubiE (A6WYI0; by sequence model)
- Brucella canis (strain ATCC 23365 / NCTC 10854 / RM-666): ubiE (A9MCZ2; by sequence model)
- Brucella melitensis biotype 1 (strain ATCC 23456 / CCUG 17765 / NCTC 10094 / 16M): ubiE (Q8YDE4; by sequence model)
- Brucella melitensis biotype 2 (strain ATCC 23457): ubiE (C0RMK3; by sequence model)
- Brucella suis (strain ATCC 23445 / NCTC 10510): ubiE (A9WW74; by sequence model)
- Brucella suis biovar 1 (strain 1330): ubiE (Q8FUZ3; by sequence model)
- Burkholderia ambifaria (strain ATCC BAA-244 / DSM 16087 / CCUG 44356 / LMG 19182 / AMMD) (Burkholderia cepacia (strain AMMD)): ubiE (Q0BBY4; by sequence model)
- Burkholderia ambifaria (strain MC40-6): ubiE (B1YWF9; by sequence model)
- Burkholderia cenocepacia (strain ATCC BAA-245 / DSM 16553 / LMG 16656 / NCTC 13227 / J2315 / CF5610) (Burkholderia cepacia (strain J2315)): ubiE (B4EBC4; by sequence model)
- Burkholderia cenocepacia (strain HI2424): ubiE (A0KAF5; by sequence model)
- Burkholderia lata (strain ATCC 17760 / DSM 23089 / LMG 22485 / NCIMB 9086 / R18194 / 383): ubiE (Q39D13; by sequence model)
- Burkholderia mallei (strain ATCC 23344): ubiE (Q62MP4; by sequence model)
- Burkholderia mallei (strain NCTC 10229): ubiE (A2S8L1; by sequence model)
- Burkholderia mallei (strain NCTC 10247): ubiE (A3MNT8; by sequence model)
- Burkholderia mallei (strain SAVP1): ubiE (A1V753; by sequence model)
- Burkholderia multivorans (strain ATCC 17616 / 249): ubiE (A9AFC0; by sequence model)
- Burkholderia orbicola (strain AU 1054): ubiE (Q1BTN4; by sequence model)
- Burkholderia orbicola (strain MC0-3): ubiE (B1JYJ6; by sequence model)
- Burkholderia pseudomallei (strain 1106a): ubiE (A3NRJ4; by sequence model)
- Burkholderia pseudomallei (strain 1710b): ubiE (Q3JVZ6; by sequence model)
- Burkholderia pseudomallei (strain 668): ubiE (A3N5U8; by sequence model)
- Burkholderia pseudomallei (strain K96243): ubiE (Q63XA0; by sequence model)
- Burkholderia thailandensis (strain ATCC 700388 / DSM 13276 / CCUG 48851 / CIP 106301 / E264): ubiE (Q2T139; by sequence model)
- Burkholderia vietnamiensis (strain G4 / LMG 22486) (Burkholderia cepacia (strain R1808)): ubiE (A4JHS6; by sequence model)
- Caenorhabditis elegans: coq-5 (P34666; by sequence model)
- Campylobacter jejuni (strain RM1221): ubiE (Q5HWE7; by sequence model)
- Campylobacter jejuni subsp. jejuni serotype O:2 (strain ATCC 700819 / NCTC 11168): ubiE (Q9PIH5; by sequence model)
- Campylobacter jejuni subsp. jejuni serotype O:23/36 (strain 81-176): ubiE (A1VY43; by sequence model)
- Campylobacter jejuni subsp. jejuni serotype O:6 (strain 81116 / NCTC 11828): ubiE (A8FKB3; by sequence model)
- Caulobacter sp. (strain K31): ubiE (B0T7D0; by sequence model)
- Caulobacter vibrioides (strain ATCC 19089 / CIP 103742 / CB 15) (Caulobacter crescentus): ubiE (Q9A258; by sequence model)
- Caulobacter vibrioides (strain NA1000 / CB15N) (Caulobacter crescentus): ubiE (B8GVY5; by sequence model)
- Cellvibrio japonicus (strain Ueda107) (Pseudomonas fluorescens subsp. cellulosa): ubiE (B3PH48; by sequence model)
- Cereibacter sphaeroides (strain ATCC 17023 / DSM 158 / JCM 6121 / CCUG 31486 / LMG 2827 / NBRC 12203 / NCIMB 8253 / ATH 2.4.1.) (Rhodobacter sphaeroides): ubiE (Q3IY65; by sequence model)
- Cereibacter sphaeroides (strain ATCC 17025 / ATH 2.4.3) (Rhodobacter sphaeroides): ubiE (A4WVR7; by sequence model)
- Cereibacter sphaeroides (strain ATCC 17029 / ATH 2.4.9) (Rhodobacter sphaeroides): ubiE (A3PFL1; by sequence model)
- Cereibacter sphaeroides (strain KD131 / KCTC 12085) (Rhodobacter sphaeroides): ubiE (B9KQJ8; by sequence model)
- Chromobacterium violaceum (strain ATCC 12472 / DSM 30191 / JCM 1249 / CCUG 213 / NBRC 12614 / NCIMB 9131 / NCTC 9757 / MK): ubiE (Q7NZD3; by sequence model)
- Citrifermentans bemidjiense (strain ATCC BAA-1014 / DSM 16622 / JCM 12645 / Bem) (Geobacter bemidjiensis): ubiE (B5EFL1; by sequence model)
- Citrobacter koseri (strain ATCC BAA-895 / CDC 4225-83 / SGSC4696): ubiE (A8ACY2; by sequence model)
- Coxiella burnetii (strain CbuG_Q212) (Coxiella burnetii (strain Q212)): ubiE (B6J3P6; by sequence model)
- Coxiella burnetii (strain CbuK_Q154) (Coxiella burnetii (strain Q154)): ubiE (B6J676; by sequence model)
- Coxiella burnetii (strain Dugway 5J108-111): ubiE (A9KD75; by sequence model)
- Coxiella burnetii (strain RSA 331 / Henzerling II): ubiE (A9N9F4; by sequence model)
- Coxiella burnetii (strain RSA 493 / Nine Mile phase I): ubiE (Q83A90; by sequence model)
- Cronobacter sakazakii (strain ATCC BAA-894) (Enterobacter sakazakii): ubiE (A7MQL7; by sequence model)
- Cupriavidus metallidurans (strain ATCC 43123 / DSM 2839 / NBRC 102507 / CH34) (Ralstonia metallidurans): ubiE (Q1LRG9; by sequence model)
- Cupriavidus necator (strain ATCC 17699 / DSM 428 / KCTC 22496 / NCIMB 10442 / H16 / Stanier 337) (Ralstonia eutropha): ubiE (Q0KEH6; by sequence model)
- Cupriavidus pinatubonensis (strain JMP 134 / LMG 1197) (Cupriavidus necator (strain JMP 134)): ubiE (Q475X0; by sequence model)
- Cupriavidus taiwanensis (strain DSM 17343 / BCRC 17206 / CCUG 44338 / CIP 107171 / LMG 19424 / R1) (Ralstonia taiwanensis (strain LMG 19424)): ubiE (B2AH07; by sequence model)
- Danio rerio (Zebrafish) (Brachydanio rerio): coq5 (Q66L51; by sequence model)
- Desulfotalea psychrophila (strain LSv54 / DSM 12343): ubiE (Q6ANL3; by sequence model)
- Dictyostelium discoideum (Social amoeba): coq5 (Q54VN2; by sequence model)
- Dinoroseobacter shibae (strain DSM 16493 / NCIMB 14021 / DFL 12): ubiE (A8LNK7; by sequence model)
- Drosophila melanogaster (Fruit fly): Coq5 (Q9VYF8; by sequence model)
- Ectopseudomonas mendocina (strain ymp) (Pseudomonas mendocina): ubiE (A4XPM7; by sequence model)
- Ectopseudomonas oleovorans (Pseudomonas oleovorans): ubiE (Q9Z5E9; by sequence model)
- Edwardsiella ictaluri (strain 93-146): ubiE (C5BCA4; by sequence model)
- Enterobacter sp. (strain 638): ubiE (A4WFY5; by sequence model)
- Erwinia tasmaniensis (strain DSM 17950 / CFBP 7177 / CIP 109463 / NCPPB 4357 / Et1/99): ubiE (B2VG41; by sequence model)
- Escherichia coli (strain 55989 / EAEC): ubiE (B7L996; by sequence model)
- Escherichia coli (strain ATCC 8739 / DSM 1576 / NBRC 3972 / NCIMB 8545 / WDCM 00012 / Crooks): ubiE (B1IW72; by sequence model)
- Escherichia coli (strain K12 / DH10B): ubiE (B1XAJ7; by sequence model)
- Escherichia coli (strain K12 / MC4100 / BW2952): ubiE (C5A009; by sequence model)
- Escherichia coli (strain SE11): ubiE (B6I4H5; by sequence model)
- Escherichia coli (strain SMS-3-5 / SECEC): ubiE (B1LM21; by sequence model)
- Escherichia coli (strain UTI89 / UPEC): ubiE (Q1R477; by sequence model)
- Escherichia coli O127:H6 (strain E2348/69 / EPEC): ubiE (B7UNG3; by sequence model)
- Escherichia coli O139:H28 (strain E24377A / ETEC): ubiE (A7ZU40; by sequence model)
- Escherichia coli O157:H7: ubiE (P0A888; by sequence model)
- Escherichia coli O157:H7 (strain EC4115 / EHEC): ubiE (B5YY82; by sequence model)
- Escherichia coli O17:K52:H18 (strain UMN026 / ExPEC): ubiE (B7NFD6; by sequence model)
- Escherichia coli O1:K1 / APEC: ubiE (A1AI22; by sequence model)
- Escherichia coli O45:K1 (strain S88 / ExPEC): ubiE (B7MHC0; by sequence model)
- Escherichia coli O6:H1 (strain CFT073 / ATCC 700928 / UPEC): ubiE (Q8FBJ0; by sequence model)
- Escherichia coli O6:K15:H31 (strain 536 / UPEC): ubiE (Q0TAM1; by sequence model)
- Escherichia coli O7:K1 (strain IAI39 / ExPEC): ubiE (B7NV33; by sequence model)
- Escherichia coli O8 (strain IAI1): ubiE (B7M638; by sequence model)
- Escherichia coli O81 (strain ED1a): ubiE (B7N2E1; by sequence model)
- Escherichia coli O9:H4 (strain HS): ubiE (A8A6U0; by sequence model)
- Escherichia fergusonii (strain ATCC 35469 / DSM 13698 / CCUG 18766 / IAM 14443 / JCM 21226 / LMG 7866 / NBRC 102419 / NCTC 12128 / CDC 0568-73): ubiE (B7LU01; by sequence model)
- Francisella philomiragia subsp. philomiragia (strain ATCC 25017 / CCUG 19701 / FSC 153 / O#319-036): ubiE (B0TZP1; by sequence model)
- Francisella tularensis subsp. holarctica (strain FTNF002-00 / FTA): ubiE (A7NAA1; by sequence model)
- Francisella tularensis subsp. holarctica (strain LVS): ubiE (Q2A524; by sequence model)
- Francisella tularensis subsp. holarctica (strain OSU18): ubiE (Q0BNE2; by sequence model)
- Francisella tularensis subsp. mediasiatica (strain FSC147): ubiE (B2SFA2; by sequence model)
- Francisella tularensis subsp. novicida (strain ATCC 15482 / CCUG 33449 / U112): ubiE (A0Q549; by sequence model)
- Francisella tularensis subsp. tularensis (strain FSC 198): ubiE (Q14GU4; by sequence model)
- Francisella tularensis subsp. tularensis (strain SCHU S4 / Schu 4): ubiE (Q5NFE1; by sequence model)
- Francisella tularensis subsp. tularensis (strain WY96-3418): ubiE (A4IXH9; by sequence model)
- Gallus gallus (Chicken): COQ5 (Q5ZLL5; by sequence model)
- Geobacter sp. (strain M21): ubiE (C6E4U6; by sequence model)
- Geobacter sulfurreducens (strain ATCC 51573 / DSM 12127 / PCA): ubiE (Q74EU2; by sequence model)
- Geotalea daltonii (strain DSM 22248 / JCM 15807 / FRC-32) (Geobacter daltonii): ubiE (B9LZA9; by sequence model)
- Geotalea uraniireducens (strain Rf4) (Geobacter uraniireducens): ubiE (A5GA37; by sequence model)
- Gillisella ampelina (strain ATCC BAA-846 / DSM 112012 / S4) (Agrobacterium vitis): ubiE (B9JZF4; by sequence model)
- Haemophilus ducreyi (strain 35000HP / ATCC 700724): ubiE (P59911; by sequence model)
- Hahella chejuensis (strain KCTC 2396): ubiE (Q2SN12; by sequence model)
- Hydrogenovibrio crunogenus (strain DSM 25203 / XCL-2) (Thiomicrospira crunogena): ubiE (Q31IM5; by sequence model)
- Idiomarina loihiensis (strain ATCC BAA-735 / DSM 15497 / L2-TR): ubiE (Q5QYG2; by sequence model)
- Klebsiella pneumoniae subsp. pneumoniae (strain ATCC 700721 / MGH 78578): ubiE (A6TGL3; by sequence model)
- Klebsiella variicola (strain 342) (Klebsiella pneumoniae): ubiE (B5XYI1; by sequence model)
- Laribacter hongkongensis (strain HLHK9): ubiE (C1DCV3; by sequence model)
- Legionella pneumophila (strain Corby): ubiE (A5II90; by sequence model)
- Legionella pneumophila (strain Lens): ubiE (Q5WSQ8; by sequence model)
- Legionella pneumophila (strain Paris): ubiE (Q5X0X6; by sequence model)
- Legionella pneumophila subsp. pneumophila (strain Philadelphia 1 / ATCC 33152 / DSM 7513): ubiE (Q5ZRH9; by sequence model)
- Leishmania donovani: (P55905; by sequence model)
- Marinomonas sp. (strain MWYL1): ubiE (A6VTA1; by sequence model)
- Mesorhizobium japonicum (strain LMG 29417 / CECT 9101 / MAFF 303099) (Mesorhizobium loti (strain MAFF 303099)): ubiE (Q98GV1; by sequence model)
- Methylobacterium nodulans (strain LMG 21967 / CNCM I-2342 / ORS 2060): ubiE (B8IJ00; by sequence model)
- Methylococcus capsulatus (strain ATCC 33009 / NCIMB 11132 / Bath): ubiE (Q606J9; by sequence model)
- Neisseria gonorrhoeae (strain ATCC 700825 / FA 1090): ubiE (Q5F9R9; by sequence model)
- Neisseria gonorrhoeae (strain NCCP11945): ubiE (B4RK11; by sequence model)
- Neisseria meningitidis serogroup A / serotype 4A (strain DSM 15465 / Z2491): ubiE (Q9JV83; by sequence model)
- Neisseria meningitidis serogroup B (strain ATCC BAA-335 / MC58): ubiE (Q9K075; by sequence model)
- Neisseria meningitidis serogroup C (strain 053442): ubiE (A9M3A0; by sequence model)
- Neisseria meningitidis serogroup C / serotype 2a (strain ATCC 700532 / DSM 15464 / FAM18): ubiE (A1KT06; by sequence model)
- Nitrobacter hamburgensis (strain DSM 10229 / NCIMB 13809 / X14): ubiE (Q1QS47; by sequence model)
- Nitrosomonas europaea (strain ATCC 19718 / CIP 103999 / KCTC 2705 / NBRC 14298): ubiE (Q81ZZ8; by sequence model)
- Nitrosospira multiformis (strain ATCC 25196 / NCIMB 11849 / C 71): ubiE (Q2Y6R0; by sequence model)
- Oryza sativa subsp. japonica (Rice): COQ5 (Q5JNC0; by sequence model)
- Paraburkholderia phymatum (strain DSM 17167 / CIP 108236 / LMG 21445 / STM815) (Burkholderia phymatum): ubiE (B2JCU8; by sequence model)
- Paraburkholderia phytofirmans (strain DSM 17436 / LMG 22146 / PsJN) (Burkholderia phytofirmans): ubiE (B2SX35; by sequence model)
- Paraburkholderia xenovorans (strain LB400): ubiE (Q145P0; by sequence model)
- Paracoccus denitrificans (strain Pd 1222): ubiE (A1BAN1; by sequence model)
- Pasteurella multocida (strain Pm70): ubiE (Q9CKD6; by sequence model)
- Pectobacterium atrosepticum (strain SCRI 1043 / ATCC BAA-672) (Erwinia carotovora subsp. atroseptica): ubiE (Q6DAQ7; by sequence model)
- Pectobacterium carotovorum subsp. carotovorum (strain PC1): ubiE (C6DI77; by sequence model)
- Phenylobacterium zucineum (strain HLK1): ubiE (B4RC42; by sequence model)
- Photorhabdus laumondii subsp. laumondii (strain DSM 15139 / CIP 105565 / TT01) (Photorhabdus luminescens subsp. laumondii): ubiE (Q7MZ81; by sequence model)
- Proteus mirabilis (strain HI4320): ubiE (B4EWC9; by sequence model)
- Pseudoalteromonas translucida (strain TAC 125): ubiE (Q3IJV7; by sequence model)
- Pseudomonas aeruginosa (strain ATCC 15692 / DSM 22644 / CIP 104116 / JCM 14847 / LMG 12228 / 1C / PRS 101 / PAO1): ubiE (Q9HUC0; by sequence model)
- Pseudomonas aeruginosa (strain LESB58): ubiE (B7V3F6; by sequence model)
- Pseudomonas aeruginosa (strain UCBPP-PA14): ubiE (Q02EV4; by sequence model)
- Pseudomonas entomophila (strain DSM 28517 / CCUG 61470 / CECT 7985 / L48): ubiE (Q1I3T0; by sequence model)
- Pseudomonas fluorescens (strain Pf0-1): ubiE (Q3KJC5; by sequence model)
- Pseudomonas fluorescens (strain SBW25): ubiE (C3K8U4; by sequence model)
- Pseudomonas paraeruginosa (strain DSM 24068 / PA7) (Pseudomonas aeruginosa (strain PA7)): ubiE (A6VDI6; by sequence model)
- Pseudomonas putida (Arthrobacter siderocapsulatus): ubiE (Q9Z439; by sequence model)
- Pseudomonas putida (strain ATCC 47054 / DSM 6125 / CFBP 8728 / NCIMB 11950 / KT2440): ubiE (Q88D17; by sequence model)
- Pseudomonas putida (strain ATCC 700007 / DSM 6899 / JCM 31910 / BCRC 17059 / LMG 24140 / F1): ubiE (A5WA45; by sequence model)
- Pseudomonas putida (strain GB-1): ubiE (B0KM36; by sequence model)
- Pseudomonas putida (strain W619): ubiE (B1J2S8; by sequence model)
- Pseudomonas savastanoi pv. phaseolicola (strain 1448A / Race 6) (Pseudomonas syringae pv. phaseolicola (strain 1448A / Race 6)): ubiE (Q48PJ4; by sequence model)
- Pseudomonas syringae pv. syringae (strain B728a): ubiE (Q4ZZG3; by sequence model)
- Pseudomonas syringae pv. tomato (strain ATCC BAA-871 / DC3000): ubiE (Q87UZ2; by sequence model)
- Psychromonas ingrahamii (strain DSM 17664 / CCUG 51855 / 37): ubiE (A1SRS4; by sequence model)
- Ralstonia nicotianae (strain ATCC BAA-1114 / GMI1000) (Ralstonia solanacearum): ubiE (Q8Y278; by sequence model)
- Ralstonia pickettii (strain 12J): ubiE (B2UFG8; by sequence model)
- Rhizobium etli (strain ATCC 51251 / DSM 11541 / JCM 21823 / NBRC 15573 / CFN 42): ubiE (Q2KDB0; by sequence model)
- Rhizobium etli (strain CIAT 652): ubiE (B3PZ92; by sequence model)
- Rhizobium johnstonii (strain DSM 114642 / LMG 32736 / 3841) (Rhizobium leguminosarum bv. viciae): ubiE (Q1MME0; by sequence model)
- Rhizobium leguminosarum bv. trifolii (strain WSM2304): ubiE (B5ZYK8; by sequence model)
- Rhizobium meliloti (strain 1021) (Ensifer meliloti) (Sinorhizobium meliloti): ubiE (Q92SK7; by sequence model)
- Rhizobium rhizogenes (strain K84 / ATCC BAA-868) (Agrobacterium radiobacter): ubiE (B9J7S8; by sequence model)
- Rhodopseudomonas palustris (strain ATCC BAA-98 / CGA009): ubiE (Q6NDM2; by sequence model)
- Rhodopseudomonas palustris (strain BisB5): ubiE (Q13EN8; by sequence model)
- Rhodopseudomonas palustris (strain HaA2): ubiE (Q2J2H9; by sequence model)
- Rhodopseudomonas palustris (strain TIE-1): ubiE (B3Q619; by sequence model)
- Rickettsia africae (strain ESF-5): ubiE (C3PLF4; by sequence model)
- Rickettsia akari (strain Hartford): ubiE (A8GPI0; by sequence model)
- Rickettsia bellii (strain OSU 85-389): ubiE (A8GXR2; by sequence model)
- Rickettsia bellii (strain RML369-C): ubiE (Q1RJY5; by sequence model)
- Rickettsia canadensis (strain McKiel): ubiE (A8EZP4; by sequence model)
- Rickettsia conorii (strain ATCC VR-613 / Malish 7): ubiE (Q92GT5; by sequence model)
- Rickettsia felis (strain ATCC VR-1525 / URRWXCal2) (Rickettsia azadi): ubiE (Q4UMW4; by sequence model)
- Rickettsia massiliae (strain Mtu5): ubiE (A8F2G9; by sequence model)
- Rickettsia peacockii (strain Rustic): ubiE (C4K2K3; by sequence model)
- Rickettsia prowazekii (strain Madrid E): ubiE (Q9ZCP3; by sequence model)
- Rickettsia rickettsii (strain Iowa): ubiE (B0BUT9; by sequence model)
- Rickettsia rickettsii (strain Sheila Smith): ubiE (A8GT99; by sequence model)
- Rickettsia typhi (strain ATCC VR-144 / Wilmington): ubiE (Q68W57; by sequence model)
- Roseobacter denitrificans (strain ATCC 33942 / OCh 114) (Erythrobacter sp. (strain OCh 114)) (Roseobacter denitrificans): ubiE (Q16DL1; by sequence model)
- Rubrivivax gelatinosus (strain NBRC 100245 / IL144): ubiE (Q9JPD1; by sequence model)
- Ruegeria sp. (strain TM1040) (Silicibacter sp.): ubiE (Q1GC56; by sequence model)
- Saccharophagus degradans (strain 2-40 / ATCC 43961 / DSM 17024): ubiE (Q21H69; by sequence model)
- Salmonella agona (strain SL483): ubiE (B5EZU8; by sequence model)
- Salmonella arizonae (strain ATCC BAA-731 / CDC346-86 / RSK2980): ubiE (A9MIY3; by sequence model)
- Salmonella choleraesuis (strain SC-B67): ubiE (Q57HN8; by sequence model)
- Salmonella dublin (strain CT_02021853): ubiE (B5FNW6; by sequence model)
- Salmonella enteritidis PT4 (strain P125109): ubiE (B5QW73; by sequence model)
- Salmonella gallinarum (strain 287/91 / NCTC 13346): ubiE (B5RFM8; by sequence model)
- Salmonella heidelberg (strain SL476): ubiE (B4TBR3; by sequence model)
- Salmonella newport (strain SL254): ubiE (B4SZ73; by sequence model)
- Salmonella paratyphi A (strain AKU_12601): ubiE (B5BIX9; by sequence model)
- Salmonella paratyphi A (strain ATCC 9150 / SARB42): ubiE (Q5PKP4; by sequence model)
- Salmonella paratyphi B (strain ATCC BAA-1250 / SPB7): ubiE (A9MY97; by sequence model)
- Salmonella paratyphi C (strain RKS4594): ubiE (C0Q3E1; by sequence model)
- Salmonella schwarzengrund (strain CVM19633): ubiE (B4TNX9; by sequence model)
- Salmonella typhi: ubiE (P0A2K6; by sequence model)
- Salmonella typhimurium (strain LT2 / SGSC1412 / ATCC 700720): ubiE (P0A2K5; by sequence model)
- Serratia proteamaculans (strain 568): ubiE (A8G8B8; by sequence model)
- Shewanella amazonensis (strain ATCC BAA-1098 / SB2B): ubiE (A1SAJ8; by sequence model)
- Shewanella baltica (strain OS155 / ATCC BAA-1091): ubiE (A3D9F2; by sequence model)
- Shewanella baltica (strain OS185): ubiE (A6WIE9; by sequence model)
- Shewanella baltica (strain OS195): ubiE (A9KYL8; by sequence model)
- Shewanella baltica (strain OS223): ubiE (B8E6B6; by sequence model)
- Shewanella denitrificans (strain OS217 / ATCC BAA-1090 / DSM 15013): ubiE (Q12S23; by sequence model)
- Shewanella frigidimarina (strain NCIMB 400): ubiE (Q088H8; by sequence model)
- Shewanella halifaxensis (strain HAW-EB4): ubiE (B0TJ16; by sequence model)
- Shewanella loihica (strain ATCC BAA-1088 / PV-4): ubiE (A3QIE1; by sequence model)
- Shewanella oneidensis (strain ATCC 700550 / JCM 31522 / CIP 106686 / LMG 19005 / NCIMB 14063 / MR-1): ubiE (Q8E9R7; by sequence model)
- Shewanella pealeana (strain ATCC 700345 / ANG-SQ1): ubiE (A8H966; by sequence model)
- Shewanella piezotolerans (strain WP3 / JCM 13877): ubiE (B8CI06; by sequence model)
- Shewanella putrefaciens (strain CN-32 / ATCC BAA-453): ubiE (A4Y2Q5; by sequence model)
- Shewanella sediminis (strain HAW-EB3): ubiE (A8G0S7; by sequence model)
- Shewanella sp. (strain ANA-3): ubiE (A0L1M4; by sequence model)
- Shewanella sp. (strain MR-4): ubiE (Q0HEA1; by sequence model)
- Shewanella sp. (strain MR-7): ubiE (Q0HZP7; by sequence model)
- Shewanella sp. (strain W3-18-1): ubiE (A1RP78; by sequence model)
- Shewanella woodyi (strain ATCC 51908 / MS32): ubiE (B1KR07; by sequence model)
- Shigella boydii serotype 18 (strain CDC 3083-94 / BS512): ubiE (B2TVI4; by sequence model)
- Shigella boydii serotype 4 (strain Sb227): ubiE (Q31UF3; by sequence model)
- Shigella dysenteriae serotype 1 (strain Sd197): ubiE (Q32A11; by sequence model)
- Shigella flexneri: ubiE (P0A889; by sequence model)
- Shigella flexneri serotype 5b (strain 8401): ubiE (Q0SZ25; by sequence model)
- Shigella sonnei (strain Ss046): ubiE (Q3YVD2; by sequence model)
- Sinorhizobium fredii (strain NBRC 101917 / NGR234): ubiE (C3MCY6; by sequence model)
- Sinorhizobium medicae (strain WSM419) (Ensifer medicae): ubiE (A6UFF7; by sequence model)
- Stenotrophomonas maltophilia (strain K279a): ubiE (B2FUU6; by sequence model)
- Stenotrophomonas maltophilia (strain R551-3): ubiE (B4SJ34; by sequence model)
- Stutzerimonas stutzeri (strain A1501) (Pseudomonas stutzeri): ubiE (A4VGE5; by sequence model)
- Syntrophotalea carbinolica (strain DSM 2380 / NBRC 103641 / GraBd1) (Pelobacter carbinolicus): ubiE (Q3A209; by sequence model)
- Teredinibacter turnerae (strain ATCC 39867 / T7901): ubiE (C5BRL2; by sequence model)
- Thiobacillus denitrificans (strain ATCC 25259 / T1): ubiE (Q3SM81; by sequence model)
- Vibrio campbellii (strain ATCC BAA-1116): ubiE (A7MTX1; by sequence model)
- Vibrio cholerae serotype O1 (strain ATCC 39315 / El Tor Inaba N16961): ubiE (Q9KVQ6; by sequence model)
- Vibrio cholerae serotype O1 (strain ATCC 39541 / Classical Ogawa 395 / O395): ubiE (A5F4E5; by sequence model)
- Vibrio cholerae serotype O1 (strain M66-2): ubiE (C3LPS5; by sequence model)
- Vibrio parahaemolyticus serotype O3:K6 (strain RIMD 2210633): ubiE (Q87TH4; by sequence model)
- Vibrio vulnificus (strain CMCP6): ubiE (Q8DDP9; by sequence model)
- Vibrio vulnificus (strain YJ016): ubiE (Q7MQ33; by sequence model)
- Wigglesworthia glossinidia brevipalpis: ubiE (Q8D382; by sequence model)
- Wolbachia pipientis wMel: ubiE (Q73HZ4; by sequence model)
- Wolbachia sp. subsp. Drosophila simulans (strain wRi): ubiE (C0R2Q3; by sequence model)
- Xanthomonas campestris pv. campestris (strain ATCC 33913 / DSM 3586 / NCPPB 528 / LMG 568 / P 25): ubiE (Q8P558; by sequence model)
- Xanthomonas citri pv. citri (strain 306): ubiE (Q8PPP2; by sequence model)
- Xanthomonas oryzae pv. oryzae (strain MAFF 311018): ubiE (Q2NYW4; by sequence model)
- Xenopus laevis (African clawed frog): coq5 (Q4V7R3; by sequence model)
- Xylella fastidiosa (strain 9a5c): ubiE (Q9PD92; by sequence model)
- Xylella fastidiosa (strain M12): ubiE (B0U6V1; by sequence model)
- Xylella fastidiosa (strain M23): ubiE (B2IA21; by sequence model)
- Xylella fastidiosa (strain Temecula1 / ATCC 700964): ubiE (Q87DI1; by sequence model)
- Yersinia enterocolitica serotype O:8 / biotype 1B (strain NCTC 13174 / 8081): ubiE (A1JIF2; by sequence model)
- Yersinia pestis: ubiE (Q8D1I3; by sequence model)
- Yersinia pestis (strain Pestoides F): ubiE (A4TR39; by sequence model)
- Yersinia pestis bv. Antiqua (strain Angola): ubiE (A9R431; by sequence model)
- Yersinia pestis bv. Antiqua (strain Antiqua): ubiE (Q1CBG0; by sequence model)
- Yersinia pestis bv. Antiqua (strain Nepal516): ubiE (Q1CNB4; by sequence model)
- Yersinia pseudotuberculosis serotype I (strain IP32953): ubiE (Q66FT0; by sequence model)
- Yersinia pseudotuberculosis serotype IB (strain PB1/+): ubiE (B2K0Y4; by sequence model)
- Yersinia pseudotuberculosis serotype O:1b (strain IP 31758): ubiE (A7FDE0; by sequence model)
- Yersinia pseudotuberculosis serotype O:3 (strain YPIII): ubiE (B1JP75; by sequence model)
- Zymomonas mobilis subsp. mobilis (strain ATCC 31821 / ZM4 / CP4): ubiE (Q9X3X2; by sequence model)

Literature: PMID:10960098, PMID:38425362, PMID:9045837, PMID:14701817

Enzyme classification: EC 2.1.1.201, 2-methoxy-6-polyprenyl-1,4-benzoquinol methylase
Gene Ontology function: GO:0008425 2-methoxy-6-polyprenyl-1,4-benzoquinol methyltransferase activity
Cross-references: MetaCyc RXN-11754; KEGG R09737
Rhea entry RHEA:28286.
